MNXR132117: trans-cinnamate 4-monooxygenase

Reaction: 2-Chloro-trans-cinnamate (MNXM164124) + 2 H(+) (MNXM1) + O2 (MNXM735438) + NADPH (MNXM738702) = 2-Chloro-4-hydroxycinnamate (MNXM165874) + NADP(+) (MNXM5) + H2O (WATER)
Mass and charge balanced.
EC numbers: 1.14.14.91 (trans-cinnamate 4-monooxygenase)

The same reaction in each source database:
- SABIO-RK 13539: H+ + NADPH + O2 + 2-Chloro-trans-cinnamate = H2O + NADP+ + 2-Chloro-4-hydroxycinnamate
